EC 2.4.1.9: inulosucrase (BRENDA) (part 2 of 3)
Reaction: sucrose + [(beta-D-Fruf-(2->1))n]-alpha-D-Glup = alpha-D-glucose + [(beta-D-Fruf-(2->1))n+1]-alpha-D-Glup

Protein in Lactobacillus gasseri: inuGB (D3WYV9) (gene inuGB) [Diez-Municio 2013]; studied in [Diez-Municio 2016]; inuGB (D3WYV9) [Ni 2019, Xu 2019, Ni 2018]
Natural substrates and products in Lactobacillus gasseri: sucrose + [(2->1)-beta-D-fructosyl]n -> alpha-D-glucose + [(2->1)-beta-D-fructosyl]n+1 [Ni 2019, Xu 2019, Ni 2018]
Substrates and products in Lactobacillus gasseri: enzymatic synthesis of maltosylfructosides derived from sucrose-maltose mixtures by the enzyme from strain DSM 20604, structure analysis, and relation to fructooligosaccharides contents, overview [Diez-Municio 2013]; sucrose or raffinose act as substrates, both donor and acceptor of fructose moieties. Sucrose is the preferred substrate. The enzyme synthezises fructooligosaccharides from degree of polymerization of 3 (1-kestose) to 9, as well as minor amounts of neo-kestose and inulobiose, product analysis by NMR spectroscopy, overview. Synthezised oligomers are identified as alpha-D-galactopyranosyl-(1->6)-alpha-D-glucopyranosyl-(1->2)-beta-D-fructofuranosyl-(1->2)-beta-D-fructofuranoside, alpha-D-galactopyranosyl-(1->6)-alpha-D-glucopyranosyl-(1->2)-beta-D-fructofuranosyl-(1->2)-beta-D-fructofuranosyl-(1->2)-beta-D-fructofuranoside, alpha-D-galactopyranosyl-(1->6)-alpha-D-glucopyranosyl-(1->2)-beta-D-fructofuranosyl-(1->2)-beta-D-fructofuranosyl-(1->2)-beta-D-fructofuranosyl-(1->2)-beta-D-fructofuranoside, alpha-D-galactopyranosyl-(1->6)-alpha-D-glucopyranosyl-(1->2)-beta-D-fructofuranosyl-(1->2)-beta-D-fructofuranosyl-(1->2)-beta-D-fructofuranosyl-(1->2)-beta-D-fructofuranosyl-(1->2)-beta-D-fructofuranoside, and alpha-D-galactopyranosyl-(1->6)-alpha-D-glucopyranosyl-(1->2)-beta-D-fructofuranosyl-(1->2)-beta-D-fructofuranosyl-(1->2)-beta-D-fructofuranosyl-(1->2)-beta-D-fructofuranosyl-(1->2)-beta-D-fructofuranosyl-(1->2)-beta-D-fructofuranoside [Diez-Municio 2016]; raffinose + [(2->1)-beta-D-fructosyl]n -> glucose + [(2->1)-beta-D-fructosyl]n+1 [Diez-Municio 2016]; sucrose + melibiose -> glucose + ? [Diez-Municio 2016]; sucrose + raffinose -> glucose + 1-kestose (product: i.e. beta-D-fructofuranosyl-(2->1)-beta-D-fructofuranosyl-(2->1)-alpha-D-glucopyranoside) [Diez-Municio 2016]; sucrose + [(2->1)-beta-D-fructosyl]n -> glucose + [(2->1)-beta-D-fructosyl]n+1 [Diez-Municio 2016]; sucrose + sucrose -> alpha-D-glucose + inulin-type fructan [Ni 2019, Ni 2018]; sucrose + sucrose -> alpha-D-glucose + inulin-type oligosaccharide + inulin [Xu 2019]; sucrose + H2O -> alpha-D-glucose + beta-D-fructose [Ni 2018]
Metals and ions in Lactobacillus gasseri: Ca2+ (activates) [Ni 2019]; Mn2+ (activates) [Xu 2019]; Ca2+ (about 105% activity at 1 mM) [Ni 2018]; Co2+ (about 133% activity at 1 mM) [Ni 2018]; Fe2+ (about 110% activity at 1 mM) [Ni 2018]; Mg2+ (about 141% activity at 1 mM) [Ni 2018]; Mn2+ (157% activity at 1 mM) [Ni 2018]; Ni2+ (about 140% activity at 1 mM) [Ni 2018]; Zn2+ (about 138% activity at 1 mM) [Ni 2018]
Inhibitors (-) in Lactobacillus gasseri: Al3+ (about 95% residual activity at 1 mM) [Ni 2018]; Cu2+ (about 55% residual activity at 1 mM) [Ni 2018]; Fe3+ (about 65% residual activity at 1 mM) [Ni 2018]
Specific activity in Lactobacillus gasseri: 10.5 µmol/min/mg (purified recombinant truncated His-tagged enzyme, pH 5.2, 55°C) [Diez-Municio 2013]
Variants in Lactobacillus gasseri: construction of an enzyme mutant lacking the cell-anchoring motif [Diez-Municio 2013]; establishing of an enzymatic synthesis process of a series of raffinose-derived oligosaccharides or raffinosyl oligofructosides (RFOS) with degree of polymerization from 4 to 8 developed in presence of raffinose and involving a transfructosylation reaction catalyzed by an inulosucrase from Lactobacillus gasseri DSM 20604, method development, overview. The main synthesized RFOS consist of beta-2,1-linked fructose unit(s) to raffinose: alpha-D-galactopyranosyl-(1->6)-alpha-D-glucopyranosyl-(1<->2)-beta-D-fructofuranosyl-((1<-2)-beta-D-fructofuranoside)n (where n refers to the number of transferred fructose moieties), structure analysis by NMR spectroscopy [Diez-Municio 2016]
Subunits in Lactobacillus gasseri: x * 63000, calculated from amino acid sequence [Ni 2019]; x * 63000, SDS-PAGE [Xu 2019]; monomer (1 * 63000, SDS-PAGE) [Ni 2018]; monomer (1 * 62778, calculated from amino acid sequence) [Ni 2018]
Molecular weight in Lactobacillus gasseri: 65000 Da (gel filtration) [Ni 2018]
pH optimum in Lactobacillus gasseri: 5.2 (recombinant enzyme) [Diez-Municio 2013]; 5.2 (assay at) [Diez-Municio 2016]; 4.5-5.5 [Ni 2019]; 5.5 [Ni 2019, Xu 2019]; 5.5 (optimal pH for sucrose hydrolysis and transfructosylation activities) [Ni 2018]
Temperature optimum in Lactobacillus gasseri: 55 °C (recombinant enzyme) [Diez-Municio 2013]; 55 °C (assay at) [Diez-Municio 2016]; 35 °C [Ni 2019, Xu 2019]; 50 °C [Ni 2019]; 25 °C (optimal temperature for transfructosylation activity) [Ni 2018]; 35 °C (optimal temperature for total activity) [Ni 2018]; 45 °C (optimal temperature for sucrose hydrolysis activity) [Ni 2018]
pI in Lactobacillus gasseri: 5.2 (calculated from amino acid sequence) [Ni 2018]
Thermal stability in Lactobacillus gasseri: 50 °C (the enzyme shows 84% activity after 180 min at 50°C) [Ni 2019]; 50-60 °C (the enzyme maintains 84% activity after incubation at 50°C for 3 h. 44% of the residual activity remains after 1 h at 55°C, and the enzyme loses 50% of its initial activity after incubation at 60°C for 20 min) [Ni 2018]
Cloning in Lactobacillus gasseri: gene inuGB, recombinant expression of His6-tagged truncated enzyme mutant lacking the cell-anchoring motif in Escherichia coli strain DH10B [Diez-Municio 2013]; recombinant overexpression of the enzyme lacking the cell-anchoring motif in Escherichia coli [Diez-Municio 2016]; expressed in Escherichia coli [Ni 2019]; expressed in Escherichia coli BL21(DE3) cells [Ni 2018]
Purification in Lactobacillus gasseri: recombinant His6-tagged truncated enzyme mutant from Escherichia coli strain DH10B by nickel affinity chromatography [Diez-Municio 2013]; Ni2+-chelating Sepharose column chromatography [Ni 2018]
Names used in Lactobacillus gasseri: ISase [Ni 2019]; sucrose: 2,1-beta-D-fructan 1-beta-D-fructosyltransferase [Xu 2019]; sucrose:2,1-beta-D-fructan1-beta-D-fructosyltransferase [Ni 2018]

Protein in Lactobacillus johnsonii: inuJ (Q74K42) [Anwar 2008, Ni 2019, Xu 2019]; studied in [Pijning 2011]
Natural substrates and products in Lactobacillus johnsonii: sucrose + [(2->1)-beta-D-fructosyl]n -> glucose + [(2->1)-beta-D-fructosyl]n+1 [Pijning 2011]; sucrose + [(2->1)-beta-D-fructosyl]n -> alpha-D-glucose + [(2->1)-beta-D-fructosyl]n+1 [Ni 2019, Xu 2019]
Substrates and products in Lactobacillus johnsonii: sucrose + H2O -> alpha-D-glucose + beta-D-fructose (hydrolytic activity, ratio of transglycosylation to hydrolysis activities is almost 1:1 at 37°C but increases about 26fold at 55°C) [Anwar 2008]; sucrose + sucrose -> [(beta-D-fructose-(2-1))n]-alpha-D-glucose + alpha-D-glucose (transglycosylation activity, ratio of transglycosylation to hydrolysis activities is almost 1:1 at 37°C but increases about 26fold at 55°C) [Anwar 2008]; sucrose + [(2->1)-beta-D-fructosyl]n -> glucose + [(2->1)-beta-D-fructosyl]n+1 (via first transfructosylation product 1-kestose, binding mode, overview, an inulin-type linkage is formed. Particular residues from the nonconserved 1B-1C loop determine product linkage type specificity in GH68 fructansucrases) [Pijning 2011]; sucrose + sucrose -> alpha-D-glucose + inulin-type fructan [Ni 2019]; sucrose + sucrose -> alpha-D-glucose + inulin-type oligosaccharide + inulin [Xu 2019]
Metals and ions in Lactobacillus johnsonii: Ca2+ (required for activity and stability) [Anwar 2008]; Ca2+ (required for activity, binding site structure, overview) [Pijning 2011]; Ca2+ (activates) [Ni 2019]
Inhibitors (-) in Lactobacillus johnsonii: EDTA (0.7 mM, 5% residual activity. Addition of Ca2+ restores activity) [Anwar 2008]
KM in Lactobacillus johnsonii: transfructosylation reaction does not obey Michaelis-Menten kinetics [Anwar 2008]
Specific activity in Lactobacillus johnsonii: 27 µmol/min/mg (hydrolytic activity, 55°C, pH 7.0) [Anwar 2008]; 178 µmol/min/mg (hydrolytic activity, 37°C, pH 7.0) [Anwar 2008]; 187 µmol/min/mg (transglycosylation activity, 37°C, pH 7.0) [Anwar 2008]; 365 µmol/min/mg (total activity, 37°C, pH 7.0) [Anwar 2008]; 698 µmol/min/mg (transglycosylation activity, 55°C, pH 7.0) [Anwar 2008]; 719 µmol/min/mg (total activity, 55°C, pH 7.0) [Anwar 2008]
Function in Lactobacillus johnsonii: evolution (the enzyme belongs to the glycoside hydroylase family GH68) [Pijning 2011]; malfunction (mutation of two of the asparagine residues (N301 and N305) in the 1B-1C loop to serine or alanine significantly decreases the total enzyme activity of InuJ. Deletion of residues 301-303 from this loop even further reduces the activity) [Pijning 2011]; three-dimensional structure of a truncated active GH68 inulosucrase InuJ of Lactobacillus johnsonii strain NCC533, comprising residues 145-708, in its apo form, with a bound substrate sucrose, and with a transfructosylation product 1-kestose, overview. Particular residues from the nonconserved 1B-1C loop determine product linkage type specificity in GH68 fructansucrases. Residues 210-662 of InuJ constitute the globular catalytic core domain, adopting the five-bladed beta-propeller fold typical of GH68 enzymes. Domain and active site structure analysis, overview [Pijning 2011]
Variants in Lactobacillus johnsonii: deletion of residues 301-303 reduces the enzyme activity [Pijning 2011]; N301A (site-directed mutagenesis, the mutant shows reduced activity compared to the wild-type enzyme) [Pijning 2011]; N301S (site-directed mutagenesis, the mutant shows reduced activity compared to the wild-type enzyme) [Pijning 2011]; N305A (site-directed mutagenesis, the mutant shows reduced activity compared to the wild-type enzyme) [Pijning 2011]; N305S (site-directed mutagenesis, the mutant shows reduced activity compared to the wild-type enzyme) [Pijning 2011]
Subunits in Lactobacillus johnsonii: x * 63000, calculated from amino acid sequence [Ni 2019]; x * 87200, SDS-PAGE [Xu 2019]
pH optimum in Lactobacillus johnsonii: 7 [Ni 2019]; 4.5-7 [Xu 2019]
pH range in Lactobacillus johnsonii: 4.5-6 (more than 85% of maximum activity) [Anwar 2008]; 7.5 (sharp decrease in activity above) [Anwar 2008]
Temperature optimum in Lactobacillus johnsonii: 55 °C [Anwar 2008, Ni 2019, Xu 2019]
Temperature range in Lactobacillus johnsonii: 60 °C (sharp decrease in activity above) [Anwar 2008]
Crystal structure in Lactobacillus johnsonii: recombinant C-terminally His-tagged inulosucrase residues 145-708 fragment, X-ray diffraction structure determination and analysis at 1.75 A resolution, molecular replacement [Pijning 2011]
Cloning in Lactobacillus johnsonii: expression in Escherichia coli [Anwar 2008]; recombinant expression of C-terminally His-tagged fragment of inulosucrase comprising residues 145-708 [Pijning 2011]; expressed in Escherichia coli [Ni 2019]
Purification in Lactobacillus johnsonii: recombinant enzyme [Anwar 2008]
Names used in Lactobacillus johnsonii: InuJ [Anwar 2008, Pijning 2011]; GH68 fructansucrase [Pijning 2011]; ISase [Ni 2019]; sucrose: 2,1-beta-D-fructan 1-beta-D-fructosyltransferase [Xu 2019]

Protein in Lactobacillus mulieris: studied in [Zhang 2023]
Natural substrates and products in Lactobacillus mulieris: sucrose + [(2->1)-beta-D-fructosyl]n -> glucose + [(2->1)-beta-D-fructosyl]n+1 [Zhang 2023]
Metals and ions in Lactobacillus mulieris: Ca2+ (activates at 1 mM) [Zhang 2023]; Ca2+ (slightly activating at 1 mM) [Zhang 2023]; Co2+ (slightly activating at 1 mM) [Zhang 2023]; Mg2+ (slightly activating at 1 mM) [Zhang 2023]
Inhibitors (-) in Lactobacillus mulieris: Al3+ [Zhang 2023]; Cu2+ [Zhang 2023]; EDTA (67% inhibition at 1 mM) [Zhang 2023]; EDTA-2Na (74% inhibition at 1 mM) [Zhang 2023]; Fe2+ [Zhang 2023]; Fe3+ [Zhang 2023]; Mn2+ [Zhang 2023]; Ni2+ [Zhang 2023]; Zn2+ [Zhang 2023]
Function in Lactobacillus mulieris: the catalytic residues Asp229, Asp308, and Glu479 and other key residues are completely conserved with other reported IS. The catalytic triad plays the role of the nucleophile, transition-state stabilizer, and general acid/base, respectively, in the catalytic process. Non-processive and processive mechanisms have been put forward to explain the formation of oligosaccharides and polysaccharides, respectively. Lamu-IS only produces small quantities of short oligosaccharides [Zhang 2023]; physiological function (enzyme inulosucrase produces inulin, a polymer of fructose, composed of (2->1)-linked beta-D-fructose units and a glucosyl molecule link at the non-reducing terminus) [Zhang 2023]
Variants in Lactobacillus mulieris: after optimizing the production conditions, the conversion rate from 100 g/l sucrose to inulin by recombinant inulosucrase reaches 31%. A truncated enzyme IS shows a processive transfructosylation process, only synthesizing a small number of short-chain oligosaccharides with polymerization degrees below 6, which is in favor of the accumulation of high-molecular-weight inulin [Zhang 2023]
pH optimum in Lactobacillus mulieris: 6 [Zhang 2023]
Temperature optimum in Lactobacillus mulieris: 55 °C (although the optimum temperature of Lamu-IS is 55°C, the molecular weight of the synthesized inulin is not the highest at 55°C. It decreases with the increase in reaction temperature. Therefore assay are carried out at 30°C) [Zhang 2023]
Thermal stability in Lactobacillus mulieris: 40-45 °C (the enzyme exhibits high thermostability below 45°C. At 40°C and 45°C, approximately 92% and 84% of maximal activity remain after 10 h incubation, respectively) [Zhang 2023]; 54.3 °C (Tm value of Lamu-IS) [Zhang 2023]
Cloning in Lactobacillus mulieris: DNA and amino acid sequence determination and analysis, sequence comparisons and phylogenetic analysis, recombinant overexpression of C-terminally His6-tagged wild-type and truncated mutant enzymes in Escherichia coli strain BL21(DE3) [Zhang 2023]
Purification in Lactobacillus mulieris: recombinant C-terminally His6-tagged wild-type and truncated mutant enzymes from Escherichia coli strain BL21(DE3) by nickel affinity chromatography and dialysis [Zhang 2023]
Application in Lactobacillus mulieris: synthesis (inulosucrase from Lactobacillus mulieris might be a good potential candidate for the industrial production of high-molecular-weight inulin. The molecular weight of polysaccharides is one of the most significant factors in deciding their physicochemical properties, physiological functions, and applications. Generally, low-molecular-weight fructans show higher sweetness and solubility, while high-molecular-weight fructans have higher heat resistance and viscosity. Comprehensive comparison of the fundamental properties of vegetal inulin and microbial inulin reveas that high-molecular-weight microbial inulin has the better gel-forming capability and higher stability at different pHs and temperatures) [Zhang 2023]
Names used in Lactobacillus mulieris: Lamu-IS [Zhang 2023]

Protein in Limosilactobacillus reuteri 121: studied in [Ortiz-Soto 2004, Ozimek 2004, Ozimek 2006a, Ni 2019, Charoenwongpaiboon 2019a, Charoenwongpaiboon 2019b, Xu 2019]; inu (Q8GP32) [van Hijum 2003, Ozimek 2006b, Anwar 2012, Charoenwongpaiboon 2018]; inu (Q8GP32) (gene ftf) [Ozimek 2005]
Natural substrates and products in Limosilactobacillus reuteri 121: sucrose + (2,1-beta-D-fructosyl)n -> alpha-D-glucose + (2,1-beta-D-fructosyl)n+1 [Ortiz-Soto 2004, Ozimek 2004, Ozimek 2005]; sucrose + (2,1-beta-D-fructosyl)n -> D-glucose + (2,1-beta-D-fructosyl)n+1 [van Hijum 2003]; wild-type inulosucrase synthesizes mostly fructooligosaccharides up to a degree of polymerization of 15 and relatively low amounts of inulin polymer [Anwar 2012]; sucrose + [(2->1)-beta-D-fructosyl]n -> glucose + [(2->1)-beta-D-fructosyl]n+1 [Anwar 2012]; sucrose + [(2->1)-beta-D-fructosyl]n -> alpha-D-glucose + [(2->1)-beta-D-fructosyl]n+1 [Ni 2019, Xu 2019, Charoenwongpaiboon 2018]
Substrates and products in Limosilactobacillus reuteri 121: sucrose + (2,1-beta-D-fructosyl)n -> alpha-D-glucose + (2,1-beta-D-fructosyl)n+1 (transferase activity; product: i.e. inulin) [Ortiz-Soto 2004, van Hijum 2003, Ozimek 2004, Ozimek 2005]; sucrose + H2O -> alpha-D-glucose + beta-D-fructose (hydrolytic activity) [Ortiz-Soto 2004, van Hijum 2003, Ozimek 2004, Ozimek 2005]; 3 sucrose + sucrose -> 3 alpha-D-glucose + (2,1-beta-D-fructosyl)n+1 (enzyme produces a diverse range of fructooligosaccharide molecules and a minor amount of inulin polymer [with beta(21) linkages]) [Ozimek 2006a]; the enzyme is able to catalyse a disproportionation type of reaction with 1-kestose, 1,1-nystose and 1,1,1-kestopentaose [Ozimek 2006b]; sucrose + H2O -> D-fructose + D-glucose (at sucrose concentrations lower than 200 mM (at 37°C), hydrolysis is the main enzyme activity. At higher sucrose concentrations, transglycosylation increases gradually, reaching 90% or more of total enzyme activity at 1.7 M sucrose) [Ozimek 2006b]; sucrose + kestose -> ? [Ozimek 2006b]; sucrose + raffinose -> ? (synthesizes fructosylraffinose (most likely GalGF2) and a range of larger oligomers (up to GalGF6), and some polymeric material) [Ozimek 2006b]; sucrose + sucrose -> kestose + nystose + fructooligosaccharides (at sucrose concentrations lower than 200 mM (at 37°C), hydrolysis is the main enzyme activity. At higher sucrose concentrations, transglycosylation increases gradually, reaching 90% or more of total enzyme activity at 1.7 M sucrose. From the very early stage of the reaction, after 5 min incubation, traces of nystose are visible. The nystose concentration remains constant once it reached a similar level to kestose (after 1 h), and synthesis of FOS of a larger size starts. The enzyme synthesizes mainly a broad range of fructooligosaccharides of the inulin type in a non-processive reaction) [Ozimek 2006b]; sucrose + [(2->1)-beta-D-fructosyl]n -> glucose + [(2->1)-beta-D-fructosyl]n+1 (via first transfructosylation product 1-kestose) [Anwar 2012]; sucrose + sucrose -> alpha-D-glucose + inulin-type fructan [Ni 2019]; the enzyme also hydrolyzes sucrose to D-fructose and D-glucose [Charoenwongpaiboon 2019a]; sucrose + sucrose -> 1-kestose + nystose + fructooligosaccharides [Charoenwongpaiboon 2019a]; sucrose + sucrose -> alpha-D-glucose + inulin nanoparticles [Charoenwongpaiboon 2019b]; sucrose + sucrose -> alpha-D-glucose + inulin-type oligosaccharide + inulin [Xu 2019]; sucrose + sucrose -> alpha-D-glucose + inulin-type fructooligosaccharides [Charoenwongpaiboon 2018]

Protein in Paenibacillus macerans: EG-7 [Park 1999]; EG-6 [Kim 1998]; studied in [Maiorano 2008]
Natural substrates and products in Paenibacillus macerans: sucrose + [(beta-D-Fruf-(2-1))n]-alpha-D-Glup -> alpha-D-glucose + [(beta-D-Fruf-(2-1))n+1]-alpha-D-Glup [Park 1999, Kim 1998]; sucrose + (2,1-beta-D-fructosyl)n -> alpha-D-glucose + (2,1-beta-D-fructosyl)n+1 (FTase possesses only transfructosylating activity, acts on sucrose by cleaving the beta-1,2 linkage and transferring the fructosyl group to an acceptor molecule such as sucrose and fructooligosaccharides, releasing D-glucose) [Maiorano 2008]
Substrates and products in Paenibacillus macerans: sucrose + sucrose -> [(beta-D-Fruf-(2-1))5]-alpha-D-Glup + alpha-D-glucose (product: the enzyme selectively produces GF5 from sucose) [Park 1999]; sucrose + [(beta-D-Fruf-(2-1))n]-alpha-D-Glup -> alpha-D-glucose + [(beta-D-Fruf-(2-1))n+1]-alpha-D-Glup (the enzyme selectively produces GF5 from sucose) [Park 1999, Kim 1998]; sucrose + sucrose -> [(beta-D-Fruf-(2-1))5]-alpha-D-Glup + alpha-D-glucose (product: the enzyme selectively produces GF4 from sucose) [Kim 1998]
Metals and ions in Paenibacillus macerans: Fe2+ (slightly enhances activity) [Park 1999]; K+ (slightly enhances activity) [Park 1999]; Mg2+ (slightly enhances activity) [Park 1999]
Activators (+) in Paenibacillus macerans: (NH4)NO3 (10 mM, 15fold enhancement of activity) [Park 1999]
pH optimum in Paenibacillus macerans: 6 [Kim 1998]
pH range in Paenibacillus macerans: 5-10 (almost no activity below pH 5 and above pH 10.0) [Kim 1998]
Temperature optimum in Paenibacillus macerans: 37 °C [Kim 1998]
Purification in Paenibacillus macerans: partial [Park 1999]
Names used in Paenibacillus macerans: fructosyltransferase [Maiorano 2008]; FTase [Maiorano 2008]

Protein in Streptomyces viridochromogenes: SSQG_06791 (D9X8L9) [Ni 2019]; studied in [Frasch 2017]
Natural substrates and products in Streptomyces viridochromogenes: sucrose + [(2->1)-beta-D-fructosyl]n -> alpha-D-glucose + [(2->1)-beta-D-fructosyl]n+1 [Ni 2019, Frasch 2017]
Substrates and products in Streptomyces viridochromogenes: sucrose + sucrose -> alpha-D-glucose + inulin-type fructan [Ni 2019]; sucrose + sucrose -> alpha-D-glucose + inulin-type fructan polymer [Frasch 2017]
Metals and ions in Streptomyces viridochromogenes: the enzyme is not dependent on Ca2+ [Frasch 2017]
Inhibitors (-) in Streptomyces viridochromogenes: the enzyme is not inhibited by EDTA [Frasch 2017]
KM in Streptomyces viridochromogenes: 7.3 mM for sucrose (at pH 6.0 and 45°C) [Frasch 2017]
kcat in Streptomyces viridochromogenes: 3.5 s-1 for sucrose (at pH 6.0 and 45°C) [Frasch 2017]
Subunits in Streptomyces viridochromogenes: x * 49000, calculated from amino acid sequence [Frasch 2017]
pH range in Streptomyces viridochromogenes: 4-9 (the optimal pH for the enzyme spans a relatively broad range, from pH 5.0 to 7.0. A relatively substantial amount of activity continues at the pH extremes of pH 4.0 (79.6 %) and pH 9.0 (49.2 %)) [Frasch 2017]
Temperature optimum in Streptomyces viridochromogenes: 50-55 °C (the total activity increases until a plateau is reached from 50-55°C. Beyond 55°C the enzyme loses activity rapidly) [Frasch 2017]
Cloning in Streptomyces viridochromogenes: expressed in Escherichia coli NiCo21(DE3) cells [Frasch 2017]
Purification in Streptomyces viridochromogenes: Ni-NTA column chromatography [Frasch 2017]
Names used in Streptomyces viridochromogenes: ISase [Ni 2019]; fructansucrase [Frasch 2017]; FTF [Frasch 2017]; HugO [Frasch 2017]

Protein in Lactobacillus gasseri DSM 20604: inuGB (D3WYV9) (gene inuGB) [Diez-Municio 2013]; studied in [Diez-Municio 2016]; inuGB (D3WYV9) [Ni 2019, Xu 2019, Ni 2018]
Natural substrates and products in Lactobacillus gasseri DSM 20604: sucrose + [(2->1)-beta-D-fructosyl]n -> alpha-D-glucose + [(2->1)-beta-D-fructosyl]n+1 [Ni 2019, Xu 2019, Ni 2018]
Substrates and products in Lactobacillus gasseri DSM 20604: enzymatic synthesis of maltosylfructosides derived from sucrose-maltose mixtures by the enzyme from strain DSM 20604, structure analysis, and relation to fructooligosaccharides contents, overview [Diez-Municio 2013]; sucrose or raffinose act as substrates, both donor and acceptor of fructose moieties. Sucrose is the preferred substrate. The enzyme synthezises fructooligosaccharides from degree of polymerization of 3 (1-kestose) to 9, as well as minor amounts of neo-kestose and inulobiose, product analysis by NMR spectroscopy, overview. Synthezised oligomers are identified as alpha-D-galactopyranosyl-(1->6)-alpha-D-glucopyranosyl-(1->2)-beta-D-fructofuranosyl-(1->2)-beta-D-fructofuranoside, alpha-D-galactopyranosyl-(1->6)-alpha-D-glucopyranosyl-(1->2)-beta-D-fructofuranosyl-(1->2)-beta-D-fructofuranosyl-(1->2)-beta-D-fructofuranoside, alpha-D-galactopyranosyl-(1->6)-alpha-D-glucopyranosyl-(1->2)-beta-D-fructofuranosyl-(1->2)-beta-D-fructofuranosyl-(1->2)-beta-D-fructofuranosyl-(1->2)-beta-D-fructofuranoside, alpha-D-galactopyranosyl-(1->6)-alpha-D-glucopyranosyl-(1->2)-beta-D-fructofuranosyl-(1->2)-beta-D-fructofuranosyl-(1->2)-beta-D-fructofuranosyl-(1->2)-beta-D-fructofuranosyl-(1->2)-beta-D-fructofuranoside, and alpha-D-galactopyranosyl-(1->6)-alpha-D-glucopyranosyl-(1->2)-beta-D-fructofuranosyl-(1->2)-beta-D-fructofuranosyl-(1->2)-beta-D-fructofuranosyl-(1->2)-beta-D-fructofuranosyl-(1->2)-beta-D-fructofuranosyl-(1->2)-beta-D-fructofuranoside [Diez-Municio 2016]; raffinose + [(2->1)-beta-D-fructosyl]n -> glucose + [(2->1)-beta-D-fructosyl]n+1 [Diez-Municio 2016]; sucrose + melibiose -> glucose + ? [Diez-Municio 2016]; sucrose + raffinose -> glucose + 1-kestose (product: i.e. beta-D-fructofuranosyl-(2->1)-beta-D-fructofuranosyl-(2->1)-alpha-D-glucopyranoside) [Diez-Municio 2016]; sucrose + [(2->1)-beta-D-fructosyl]n -> glucose + [(2->1)-beta-D-fructosyl]n+1 [Diez-Municio 2016]; sucrose + sucrose -> alpha-D-glucose + inulin-type fructan [Ni 2019, Ni 2018]; sucrose + sucrose -> alpha-D-glucose + inulin-type oligosaccharide + inulin [Xu 2019]; sucrose + H2O -> alpha-D-glucose + beta-D-fructose [Ni 2018]

Protein in Aureobasidium pullulans: studied in [Antosova 2008]; strains CCY 27-1-94, CFR77, and KFCC10524 [Maiorano 2008]
Natural substrates and products in Aureobasidium pullulans: sucrose + (2,1-beta-D-fructosyl)n -> alpha-D-glucose + (2,1-beta-D-fructosyl)n+1 (FTase possesses only transfructosylating activity, acts on sucrose by cleaving the beta-1,2 linkage and transferring the fructosyl group to an acceptor molecule such as sucrose and fructooligosaccharides, releasing D-glucose) [Maiorano 2008]
Substrates and products in Aureobasidium pullulans: the production of fructooligosaccharide by this enzyme is possible only in the presence of sucrose which is an exclusive donor of fructosyl residue in the transferase reaction. The acceptor can be another molecule of sucrose or frucotoligosaccharide [Antosova 2008]; sucrose + H2O -> alpha-D-glucose + beta-D-fructose (hydrolytic activity. Transglycosylation activity is higher in the whole concentration range tested and completely dominating at higher sucrose concentrations) [Antosova 2008]; sucrose + sucrose -> [(beta-D-fructose-(2-1))n]-alpha-D-glucose + alpha-D-glucose (transgylcosylation activity. Transglycosylation activity is higher in the whole concentration range tested and completely dominating at higher sucrose concentrations) [Antosova 2008]
Specific activity in Aureobasidium pullulans: 459 µmol/min/mg (pH 5.5, 55°C) [Antosova 2008]
Molecular weight in Aureobasidium pullulans: 570000 Da (gel filtration) [Antosova 2008]
Purification in Aureobasidium pullulans: partial [Antosova 2008]
Names used in Aureobasidium pullulans: fructosyltransferase [Maiorano 2008]; FTase [Maiorano 2008]

References:
[Park 1999] Park, J.P.; Bae, J.T.; Yun, J.W. Critical effect of ammonium ions on the enzymatic reaction of a novel transfructosylating enzyme for fructooligosaccharide production from sucrose (1999), Biotechnol. Lett., 21, 987-990.
[Kim 1998] Kim, B.W.; Choin, J.W.; Yun, J.W. Selective production of GF4-fructosylating enzyme (1998), Biotechnol. Lett., 20, 1031-1034.
[Ortiz-Soto 2004] Ortiz-Soto, M.E.; Olivares-Illana, V.; Lopez-Munguia, A. Biochemical properties of inulosucrase from Leuconostoc citreum CW28 used for inulin synthesis (2004), Biocatal. Biotransform., 22, 275-281.
[van Hijum 2003] van Hijum, S.A.; van der Maarel, M.J.; Dijkhuizen, L. Kinetic properties of an inulosucrase from Lactobacillus reuteri 121 (2003), FEBS Lett., 534, 207-210.
[Ozimek 2004] Ozimek, L.K.; van Hijum, S.A.; van Koningsveld, G.A.; van Der Maarel, M.J.; van Geel-Schutten, G.H.; Dijkhuizen, L. Site-directed mutagenesis study of the three catalytic residues of the fructosyltransferases of Lactobacillus reuteri 121 (2004), FEBS Lett., 560, 131-133.
[Ozimek 2005] Ozimek, L.K.; Euverink, G.J.; van der Maarel, M.J.; Dijkhuizen, L. Mutational analysis of the role of calcium ions in the Lactobacillus reuteri strain 121 fructosyltransferase (levansucrase and inulosucrase) enzymes (2005), FEBS Lett., 579, 1124-1128.
[Ozimek 2006a] Ozimek, L.K.; Kralj, S.; Kaper, T.; van der Maarel, M.J.; Dijkhuizen, L. Single amino acid residue changes in subsite -1 of inulosucrase from Lactobacillus reuteri 121 strongly influence the size of products synthesized (2006), FEBS J., 273, 4104-4113.
[Ozimek 2006b] Ozimek, L.K.; Kralj, S.; van der Maarel, M.J.; Dijkhuizen, L. The levansucrase and inulosucrase enzymes of Lactobacillus reuteri 121 catalyse processive and non-processive transglycosylation reactions (2006), Microbiology, 152, 1187-1196.
[Anwar 2008] Anwar, M.A.; Kralj, S.; van der Maarel, M.J.; Dijkhuizen, L. The probiotic Lactobacillus johnsonii NCC 533 produces high-molecular-mass inulin from sucrose by using an inulosucrase enzyme (2008), Appl. Environ. Microbiol., 74, 3426-3433.
[Antosova 2008] Antosova, M.; Illeova, V.; Vandakova, M.; Druzkovska, A.; Polakovic, M. Chromatographic separation and kinetic properties of fructosyltransferase from Aureobasidium pullulans (2008), J. Biotechnol., 135, 58-63.
[Maiorano 2008] Maiorano, A.E.; Piccoli, R.M.; da Silva, E.S.; de Andrade Rodrigues, M.F. Microbial production of fructosyltransferases for synthesis of pre-biotics (2008), Biotechnol. Lett., 30, 1867-1877.
[Anwar 2012] Anwar, M.A.; Leemhuis, H.; Pijning, T.; Kralj, S.; Dijkstra, B.W.; Dijkhuizen, L. The role of conserved inulosucrase residues in the reaction and product specificity of Lactobacillus reuteri inulosucrase (2012), FEBS J., 279, 3612-3621.
[Pijning 2011] Pijning, T.; Anwar, M.A.; Boeger, M.; Dobruchowska, J.M.; Leemhuis, H.; Kralj, S.; Dijkhuizen, L.; Dijkstra, B.W. Crystal structure of inulosucrase from Lactobacillus: insights into the substrate specificity and product specificity of GH68 fructansucrases (2011), J. Mol. Biol., 412, 80-93.
[Diez-Municio 2013] Diez-Municio, M.; de las Rivas, B.; Jimeno, M.L.; Munoz, R.; Moreno, F.J.; Herrero, M. Enzymatic synthesis and characterization of fructooligosaccharides and novel maltosylfructosides by inulosucrase from Lactobacillus gasseri DSM 20604 (2013), Appl. Environ. Microbiol., 79, 4129-4140.
[Diez-Municio 2016] Diez-Municio, M.; Herrero, M.; de Las Rivas, B.; Munoz, R.; Jimeno, M.L.; Moreno, F.J. Synthesis and structural characterization of raffinosyl-oligofructosides upon transfructosylation by Lactobacillus gasseri DSM 20604 inulosucrase (2016), Appl. Microbiol. Biotechnol., 100, 6251-6263.
[Ni 2019] Ni, D.; Xu, W.; Zhu, Y.; Zhang, W.; Zhang, T.; Guang, C.; Mu, W. Inulin and its enzymatic production by inulosucrase Characteristics, structural features, molecular modifications and applications (2019), Biotechnol. Adv., 37, 306-318 .
[Charoenwongpaiboon 2019a] Charoenwongpaiboon, T.; Sitthiyotha, T.; Na Ayutthaya, P.P.; Wangpaiboon, K.; Chunsrivirot, S.; Hengsakul Prousoontorn, M.; Pichyangkura, R. Modulation of fructooligosaccharide chain length and insight into the product binding motif of Lactobacillus reuteri 121 inulosucrase (2019), Carbohydr. Polym., 209, 111-121 .
[Charoenwongpaiboon 2019b] Charoenwongpaiboon, T.; Wangpaiboon, K.; Panpetch, P.; Field, R.A.; Barclay, J.E.; Pichyangkura, R.; Kuttiyawong, K. Temperature-dependent inulin nanoparticles synthesized by Lactobacillus reuteri 121 inulosucrase and complex formation with flavonoids (2019), Carbohydr. Polym., 223, 115044 .
[Xu 2019] Xu, W.; Ni, D.; Zhang, W.; Guang, C.; Zhang, T.; Mu, W. Recent advances in levansucrase and inulosucrase evolution, characteristics, and application (2019), Crit. Rev. Food Sci. Nutr., 59, 3630-3647 .
[Ni 2018] Ni, D.; Zhu, Y.; Xu, W.; Bai, Y.; Zhang, T.; Mu, W. Biosynthesis of inulin from sucrose using inulosucrase from Lactobacillus gasseri DSM 20604 (2018), Int. J. Biol. Macromol., 109, 1209-1218 .
[Frasch 2017] Frasch, H.J.; Leeuwen, S.S.V.; Dijkhuizen, L. Molecular and biochemical characteristics of the inulosucrase HugO from Streptomyces viridochromogenes DSM40736 (Tue494) (2017), Microbiology, 163, 1030-1041 .
[Charoenwongpaiboon 2018] Charoenwongpaiboon, T.; Wangpaiboon, K.; Pichyangkura, R.; Prousoontorn, M. Highly porous core-shell chitosan beads with superb immobilization efficiency for Lactobacillus reuteri 121 inulosucrase and production of inulin-type fructooligosaccharides (2018), RSC Adv., 8, 17008-17016 .
[Zhang 2023] Zhang, S.; Ni, D.; Xu, W.; Zhang, W.; Mu, W. Characterization of a processive inulosucrase from Lactobacillus mulieris for efficient biosynthesis of high-molecular-weight inulin (2023), Enzyme Microb. Technol., 164, 110186.